MNXR183389: nitroalkane:oxygen oxidoreductase

Reaction: nitrite + an aldehyde + H2O2 = O2 + Nitroalkane + H2O
Not balanced or not checked.

The same reaction in each source database:
- ModelSEED rxn40201 (nitroalkane:oxygen oxidoreductase): H2O + O2 + Nitroalkane = H2O2 + Nitrite + RCHO
